Kinetic measurements of one enzymatic reaction
Lactobacillus plantarum: carboxy-lyases (EC 4.1.1), padA (F9ULL2). Source: Characterization of the p-coumaric acid decarboxylase from Lactobacillus plantarum CECT 748(T) (PMID 18416556).
  forward direction; rate law Michaelis-Menten; recombinant; pH 6.5, 30 °C; Km(Caffeate) 0.00107 M, concentration(Caffeate) 0.000125 to 0.048 M, concentration(unknown compound) 9e-05 mg/ml, Vmax 0.0002061 mol s^-1 g^-1

Reaction: Caffeate <-> CO2 + 3,4-Dihydroxystyrene (SABIO-RK)